hsa-miR-19b-1-5p
Homo sapiens, DIANA-TarBase

Experimentally supported targets (189):
AAK1, ACADM, ADM, AFF1, AGO1, AKAP9, API5, APOL6, ARFGEF1, ARHGAP35, ARL5B, ARPC5, ASCC3, ASH1L, ATP11B, ATXN7, BABAM1, BAG5, BAZ1B, BCLAF1, BCOR, BHLHE41, BIRC2, BLOC1S2, BLZF1,
BRD2, BRK1, BRMS1L, BRPF1, BZW1, CAP1, CCDC14, CCP110, CD200, CDKN1A, CDR2, CEP76, CERS6, CHD8, CHD9, CNIH1, COL6A2, COX6B1, CPB1, DAZAP2, DLK1, DNAH8, DRAXIN, EDNRB, EFCAB14,
EIF3M, EIF4G2, EMC2, ENC1, ERICH1, FAM114A1, FANCC, FBXO21, FDFT1, FHIP2A, FOXK2, GALT, GPD2, GTF2A2, GTF2H5, H2BC8, H3-3B, HNRNPUL1, HSBP1, IDI1, IFNAR1, INA, IRF2BP2, IRF4, ITGAV,
ITPRIPL2, JMJD1C, KCTD5, KIAA1586, KLHL15, LMO4, LNX2, LONRF1, LRP12, LRRC8B, LY75, MAPK6, MDM2, MED29, MED30, MEF2A, METTL18, MEX3C, MKI67, MPP3, MSMO1, MTCH1, MTERF3, MTMR12, MYCBP,
MYLIP, NBR1, NCOA1, NCOA2, NFE2L2, NPC2, NSD1, NUP58, NUSAP1, OTUD1, PAFAH1B2, PAXBP1, PDK3, PDS5A, PELI1, PHF3, PICALM, PKD2, PLPP1, POU2AF1, PROSER1, PRR14L, PRRC2C, PSAP, PSMC3,
RAB27B, RBM26, RC3H2, RCN2, RCOR1, RIOK3, RO60, RPL35A, RPS21, RPS6KB1, SBNO1, SCRN1, SECISBP2L, SENP7, SGMS1, SH2B3, SIK2, SKP1, SLAIN2, SLC15A2, SLC39A9, SLC49A3, SMAD5, SNAP29, SNX19,
SPEN, SRRM1, SRSF4, STAT5B, STIMATE, STRBP, TCTN2, TEF, THOC1, TM9SF3, TMEM170A, TMEM181, TMEM33, TMF1, TRIO, TRIQK, TSC22D4, TUT4, UBE4A, UBQLN1, UBR2, UNC13B, USP10, USP48, VPS13C,
XRCC6, YIPF4, YOD1, ZBTB21, ZCCHC14, ZDHHC21, ZFX, ZFYVE9, ZNF451, ZNF664, ZNF681, ZNF714, ZNF721, ZNF780B
